Methyl Parathion
Sturnus vulgaris, Comparative Toxicogenomics Database, MeSH D008743

Interactions in context:
- BCHE protein affects the susceptibility to Methyl Parathion (PMID 10871426)
